[2Fe-2S] iron-sulfur cluster biosynthesis

Source: MetaCyc pathway diagram

Processes:
1. an [Fe-S cluster biosynthesis chaperone]-ATP + a [co-chaperone]-[scaffold protein-(2Fe-2S)] complex => a [chaperone-ATP]-[co-chaperone]-[scaffold protein-(2Fe-2S)] complex
   catalysed by: YLR369W [mitochondrial matrix]
2. an apo-iron-sulfur protein + a [chaperone-ATP]-[co-chaperone]-[scaffold protein-(2Fe-2S)] complex => an [Fe-S cluster biosynthesis co-chaperone] + an [2Fe-2S] cluster protein + a [chaperone-ADP]-[disordered-form scaffold protein] complex + phosphate
   catalysed by: YLR369W [mitochondrial matrix]
3. a [chaperone-ADP]-[disordered-form scaffold protein] complex + ATP => ADP + a [disordered-form [Fe-S] cluster scaffold protein] + an [Fe-S cluster biosynthesis chaperone]-ATP
   catalysed by: YLR369W [mitochondrial matrix]; Hsc
4. a [disordered-form [Fe-S] cluster scaffold protein] + an S-sulfanyl-[L-cysteine desulfurase] => an S-sulfanyl-[cysteine desulfurase]-[disordered-form scaffold protein] complex
   catalysed by: YPL135W; IscU; YOR226C
5. an S-sulfanyl-[cysteine desulfurase]-[disordered-form scaffold protein] complex => a [cysteine desulfurase]-S-sulfanyl-[disordered-form scaffold protein] complex
   catalysed by: YCL017C [mitochondrion]
6. cys + a [cysteine desulfurase]-S-sulfanyl-[disordered-form scaffold protein] complex => ala + an S-sulfanyl-[cysteine desulfurase]-S-sulfanyl-[disordered-form scaffold protein] complex
   catalysed by: YCL017C [mitochondrion]
7. an S-sulfanyl-[cysteine desulfurase]-S-sulfanyl-[disordered-form scaffold protein] complex => a [cysteine desulfurase]-(S-sulfanyl)2-[disordered-form scaffold protein] complex
   catalysed by: YCL017C [mitochondrion]
8. a [cysteine desulfurase]-(S-sulfanyl)2-[disordered-form scaffold protein] complex + 2 Fe3+ => a [cysteine desulfurase]-[scaffold protein-(2Fe-2S)] complex
   catalysed by: YDL120W
9. a [cysteine desulfurase]-[scaffold protein-(2Fe-2S)] complex + an [Fe-S cluster biosynthesis co-chaperone] => a [co-chaperone]-[scaffold protein-(2Fe-2S)] complex + L-cysteine desulfurase
   catalysed by: YGL018C [mitochondrial matrix]
10. L-cysteine desulfurase + cys => an S-sulfanyl-[L-cysteine desulfurase] + ala
   catalysed by: NFS1; IscS; YCL017C [mitochondrion]

Identifier: PWY-7250
